Category: Renal tubules
Organism: Homo sapiens
Source: UniProt tissue, tissue

Members (3):
1. AQP1, GALNT14, PATJ